ADP-L-glycero-beta-D-manno-heptose biosynthesis in Escherichia coli (strain K12 / DH10B)

Class: Nucleotide-sugar biosynthesis

Sub-pathway: ADP-L-glycero-beta-D-manno-heptose from D-glycero-beta-D-manno-heptose 7-phosphate
Step 1 of 4: Bifunctional protein HldE, gene hldE (ECDH10B_3227), UniProt B1XG57, EC 2.7.1.167, 2.7.7.70
  D-glycero-beta-D-manno-heptose 7-phosphate + ATP = D-glycero-beta-D-manno-heptose 1,7-bisphosphate + ADP + H(+) [RHEA:27473]
  D-glycero-beta-D-manno-heptose 1-phosphate + ATP + H(+) = ADP-D-glycero-beta-D-manno-heptose + diphosphate [RHEA:27465]
  Function: Catalyzes the phosphorylation of D-glycero-D-manno-heptose 7-phosphate at the C-1 position to selectively form D-glycero-beta-D-manno-heptose-1,7-bisphosphate.
  Function: Catalyzes the ADP transfer from ATP to D-glycero-beta-D-manno-heptose 1-phosphate, yielding ADP-D-glycero-beta-D-manno-heptose.
  Evidence for the pathway: by sequence model
Step 3 of 4: Bifunctional protein HldE, gene hldE (ECDH10B_3227), UniProt B1XG57, EC 2.7.1.167, 2.7.7.70
  D-glycero-beta-D-manno-heptose 7-phosphate + ATP = D-glycero-beta-D-manno-heptose 1,7-bisphosphate + ADP + H(+) [RHEA:27473]
  D-glycero-beta-D-manno-heptose 1-phosphate + ATP + H(+) = ADP-D-glycero-beta-D-manno-heptose + diphosphate [RHEA:27465]
  Function: Catalyzes the phosphorylation of D-glycero-D-manno-heptose 7-phosphate at the C-1 position to selectively form D-glycero-beta-D-manno-heptose-1,7-bisphosphate.
  Function: Catalyzes the ADP transfer from ATP to D-glycero-beta-D-manno-heptose 1-phosphate, yielding ADP-D-glycero-beta-D-manno-heptose.
  Evidence for the pathway: by sequence model
Step 4 of 4: ADP-L-glycero-D-manno-heptose-6-epimerase, gene hldD (ECDH10B_3801), UniProt B1X953, EC 5.1.3.20
  ADP-D-glycero-beta-D-manno-heptose = ADP-L-glycero-beta-D-manno-heptose [RHEA:17577]
  Cofactors: NADP(+)
  Evidence for the pathway: by sequence model
